Reaction: an immunoglobulin IgA1 (MNXM11858) = fragments of immunoglobulin IgA1 (MNXM17884)
Not balanced or not checked.

The same reaction in each source database:
- ModelSEED: immunoglobulin-IgA1- = fragments-of-immunoglobulin-IgA1-

Names: IgA1 proteinase; 3.4.24.13-RXN.c; IgA protease; IgA-specific metalloendopeptidase; IgA1 protease; IgA1-specific proteinase; immunoglobulin A1 proteinase
EC numbers: 3.4.24.13 (IgA-specific metalloendopeptidase)
Source identifiers: ModelSEED rxn18143
MetaNetX MNXR174480
